# Trilostane
Organism: Homo sapiens

Receptors in cell-cell communication lists:
- ESR1 (Estrogen receptor): listed by MetaLinksDB; metabolite binding; score 816
- ESR2 (Estrogen receptor beta): listed by MetaLinksDB; metabolite binding; score 800